EC 1.4.3.2: L-amino-acid oxidase (BRENDA) (part 8 of 9)

Matsui, D.; Im, D.H.; Sugawara, A.; Fukuta, Y.; Fushinobu, S.; Isobe, K.; Asano, Y. Mutational and crystallographic analysis of L-amino acid oxidase/monooxygenase from Pseudomonas sp. AIU 813 Interconversion between oxidase and monooxygenase activities (2014), FEBS Open Bio, 4, 220-228 .
Organisms: Pseudomonas sp. AIU 813
Protein: laao (W6JQJ6)
Natural substrates and products: L-Arg + H2O + O2 -> 5-guanidino-2-oxopentanoic acid + NH3 + H2O2; L-Lys + H2O + O2 -> 6-amino-2-oxo-hexanoic acid + NH3 + H2O2; L-Orn + H2O + O2 -> 5-amino-2-oxopentanoic acid + NH3 + H2O2
Cofactors: FAD
Activators (+): 4-chloromercuribenzoate (about 5timer higher activity in the presence of 3 mM 4-chloromercuribenzoate)
Variants: C254I (the mutant enzyme shows 5times higher specific activity of oxidase activity than that of the wild type enzyme)
Crystal structure: sitting drop vapor diffusion method, using 8% (w/v) polyethylene glycol 4000 and 0.1 M Na-acetate (pH 4.6)
Cloning: expressed in Escherichia coli BL21(DE3) cells
Purification: Ni-NTA column chromatography and Superdex 200 gel filtration
Names used: L-AAO/MOG

BRENDA reference 742670
Organisms: Bothrops jararacussu
Natural substrates and products: L-Leu + H2O + O2 -> 2-oxo-4-methylvaleric acid + NH3 + H2O2
Function: physiological function (the enzyme shows a strong antiprotozoal effect against Leishmania amazonensis and Trypanosoma cruzi)
Source tissue: venom
Subunits: homodimer (2 * 60360, calculated from amino acid sequence)
pI: 3.9 (isoelectric focusing)
Purification: benzamidine-Sepharose 4 column chromatography, phenyl-Sepharose 6 column chromatography, and Sephacryl S-100 gel filtration
Names used: LAAO-II

Abdelkafi-Koubaa, Z.; Aissa, I.; Morjen, M.; Kharrat, N.; El Ayeb, M.; Gargouri, Y.; Srairi-Abid, N.; Marrakchi, N. Interaction of a snake venom L-amino acid oxidase with different cell types membrane (2016), Int. J. Biol. Macromol., 82, 757-764 .
Organisms: Cerastes cerastes
Substrates and products: L-Leu + H2O + O2 -> 2-oxo-4-methylvaleric acid + NH3 + H2O2
Source tissue: venom
Application: medicine (the enzyme does not exhibit cytotoxic activities against erythrocytes and peripheral blood mononuclear cells but causes cytotoxicity on several cancer cell lines and induces platelet aggregation in dose-dependent manner. Furthermore, the enzyme shows remarkable effect against Gram-positive and Gram-negative bacteria)
Names used: LAAO

Ribeiro, P.H.; Zuliani, J.P.; Fernandes, C.F.; Calderon, L.A.; Stabeli, R.G.; Nomizo, A.; Soares, A.M. Mechanism of the cytotoxic effect of L-amino acid oxidase isolated from Bothrops alternatus snake venom (2016), Int. J. Biol. Macromol., 92, 329-337 .
Organisms: Bothrops alternatus
Substrates and products: L-Leu + H2O + O2 -> 2-oxo-4-methylvaleric acid + NH3 + H2O2
Cofactors: FAD
Source tissue: venom
Subunits: homodimer (2 * 66000, SDS-PAGE)
Molecular weight: 123000 Da (gel filtration)
pI: 5.3 (isoelectric focusing)
Application: medicine (the enzyme has a strong selective cytotoxic activity on tumor cell lines (JURKAT, SK-BR-3 and B16F10))
Names used: LAAO-I

Hanane-Fadila, Z.M.; Fatima, L.D. Purification, characterization and antibacterial activity of L-amino acid oxidase from Cerastes cerastes (2014), J. Biochem. Mol. Toxicol., 28, 347-354 .
Organisms: Cerastes cerastes
Substrates and products: L-Leu + H2O + O2 -> 2-oxo-4-methylvaleric acid + NH3 + H2O2
Cofactors: FAD
KM: 0.06 mM for L-Leu (at pH 8.0 and 20°C)
Function: physiological function (the enzyme presents antibacterial activity against Staphylococcus aureus, methicillin-resistant Staphylococcus aureus, and Pseudomonas aeruginosa)
Source tissue: venom
Subunits: homodimer (2 * 60000, SDS-PAGE); homodimer (2 * 56000, calculated from amino acid sequence)
pH optimum: 8
Temperature optimum: 20 °C
Stability: freezing and thawing do not act on the enzyme activity
Names used: L-amino acid: O2 oxidoreductase; LAAO

Isobe, K.; Taira, R.; Hoshi, Y.; Matsuda, S.; Yamada, M.; Hibi, M.; Kishino, S.; Ogawa, J. Characterization of a novel L-amino acid oxidase with protein oxidizing activity from Penicillium steckii AIU 027 (2014), J. Biosci. Bioeng., 117, 690-695 .
Organisms: Penicillium steckii, Penicillium steckii AIU 027
Substrates and products: beta-lactoglobulin + H2O + O2 -> ? [Penicillium steckii]; fish collagen peptide I + H2O + O2 -> ? [Penicillium steckii]; fish collagen peptide II + H2O + O2 -> ? [Penicillium steckii]; Gly-L-Lys + H2O + O2 -> ? [Penicillium steckii]; L-Ala-L-Lys + H2O + O2 -> ? [Penicillium steckii]; L-Arg + H2O + O2 -> 2-oxo-5-guanidinovaleric acid + NH3 + H2O2 [Penicillium steckii, Penicillium steckii AIU 027]; L-Glu + H2O + O2 -> 2-oxoglutarate + NH3 + H2O2 [Penicillium steckii, Penicillium steckii AIU 027]; L-Leu + H2O + O2 -> 2-oxo-4-methylvaleric acid + NH3 + H2O2 [Penicillium steckii]; L-Lys + H2O + O2 -> 6-amino-2-oxo-hexanoic acid + NH3 + H2O2 [Penicillium steckii]; L-Met + H2O + O2 -> 4-methylsulfanyl-2-oxobutanoate + NH3 + H2O2 [Penicillium steckii, Penicillium steckii AIU 027]; L-Orn + H2O + O2 -> 2-oxo-5-aminopentanoate + NH3 + H2O2 [Penicillium steckii, Penicillium steckii AIU 027]; no activity with D-amino acids, aminoalcohols and amines as well as L-threonine, L-isoleucine, L-serine, L-valine, Lcysteine, L-aspartic acid, L-proline and glycine [Penicillium steckii, Penicillium steckii AIU 027]; myoglobin + H2O + O2 -> ? [Penicillium steckii]; Nalpha-benzyloxycarbonyl-L-lysine + H2O + O2 -> Nalpha-benzyloxycarbonyl-L-aminoadipic delta-semialdehyde + NH3 + H2O2 [Penicillium steckii]; Nalpha-benzyloxycarbonyl-L-ornithine + H2O + O2 -> ? [Penicillium steckii]; Nepsilon-benzyloxycarbonyl-L-lysine + H2O + O2 -> ? [Penicillium steckii]; poly-L-lysine + H2O + O2 -> ? [Penicillium steckii]; salmon gelatin + H2O + O2 -> ? [Penicillium steckii]
Cofactors: FAD [Penicillium steckii]
Metals and ions: Fe (the enzyme contains iron) [Penicillium steckii]; not influenced by Cu2+ [Penicillium steckii]
Inhibitors (-): 8-hydroxyquinoline (2% residual activity at 1 mM) [Penicillium steckii]; alpha,alpha'-dipyridyl (15% residual activity at 1 mM) [Penicillium steckii]; Co2+ (88% residual activity at 1 mM) [Penicillium steckii]; EDTA (86% residual activity at 1 mM) [Penicillium steckii]; Fe3+ (complete inhibition at 1 mM) [Penicillium steckii]; hydrazine (93% residual activity at 1 mM) [Penicillium steckii]; hydroxylamine (12% residual activity at 1 mM) [Penicillium steckii]; iodoacetate (75% residual activity at 1 mM) [Penicillium steckii]; KCN (83% residual activity at 1 mM) [Penicillium steckii]; Mg2+ (91% residual activity at 1 mM) [Penicillium steckii]; Mn2+ (92% residual activity at 1 mM) [Penicillium steckii]; N-ethylmaleimide (87% residual activity at 1 mM) [Penicillium steckii]; NaN3 (91% residual activity at 1 mM) [Penicillium steckii]; Ni2+ (90% residual activity at 1 mM) [Penicillium steckii]; o-phenanthroline (84% residual activity at 1 mM) [Penicillium steckii]; Semicarbazide (70% residual activity at 1 mM) [Penicillium steckii]; Zn2+ (55% residual activity at 1 mM) [Penicillium steckii]
KM: 0.0061 mM for fish collagen peptide II (at pH 8.0 and 20°C, measured at the rate of H2O2 production) [Penicillium steckii]; 0.007 mM for Nepsilon-benzyloxycarbonyl-L-lysine (at pH 8.0 and 20°C, measured at the rate of H2O2 production) [Penicillium steckii]; 0.0081 mM for fish collagen peptide I (at pH 8.0 and 20°C, measured at the rate of H2O2 production) [Penicillium steckii]; 0.01 mM for L-Lys (at pH 8.0 and 20°C, measured at the rate of H2O2 production) [Penicillium steckii]; 0.012 mM for salmon gelatin (at pH 8.0 and 20°C, measured at the rate of H2O2 production) [Penicillium steckii]; 0.017 mM for L-Orn (at pH 8.0 and 20°C, measured at the rate of H2O2 production) [Penicillium steckii]; 0.17 mM for beta-Lactoglobulin (at pH 8.0 and 20°C, measured at the rate of H2O2 production) [Penicillium steckii]; 0.25 mM for poly-L-lysine (at pH 8.0 and 20°C, measured at the rate of H2O2 production) [Penicillium steckii]; 17 mM for Gly-L-Lys (at pH 8.0 and 20°C, measured at the rate of H2O2 production) [Penicillium steckii]; 26.5 mM for Nalpha-benzyloxycarbonyl-L-lysine (at pH 8.0 and 20°C, measured at the rate of H2O2 production) [Penicillium steckii]; 37.7 mM for L-Ala-L-Lys (at pH 8.0 and 20°C, measured at the rate of H2O2 production) [Penicillium steckii]; 56.4 mM for Nalpha-benzyloxycarbonyl-L-ornithine (at pH 8.0 and 20°C, measured at the rate of H2O2 production) [Penicillium steckii]
Source tissue: mycelium [Penicillium steckii]
Subunits: homotetramer (4 * 75300, SDS-PAGE) [Penicillium steckii]
Molecular weight: 290000 Da (gel filtration) [Penicillium steckii]
pI: 3.2 (isoelectric focusing) [Penicillium steckii]
pH stability: 5-7 (the enzyme is stable for 30 min in the pH range from 5.0 to 6.0, but more than 90% of original activity is lost in the alkaline region from pH 7.0) [Penicillium steckii]
Thermal stability: 40 °C (when the enzyme is incubated at pH 6.0 for 30 min at various temperatures, the enzyme is stable blow 40°C) [Penicillium steckii]
Purification: phenyl Toyopearl column chromatography, DEAE Toyopearl column chromatography, aminooctyl Toyopearl column chromatography and hydroxyapatite column chromatography [Penicillium steckii]
Names used: L-AAO [Penicillium steckii]

El Hakim, A.; Salama, W.; Hamed, M.; Ali, A.; Ibrahim, N. Heterodimeric lL-amino acid oxidase enzymes from Egyptian Cerastes cerastes venom Purification, biochemical characterization and partial amino acid sequencing (2015), J. Gen. Eng. Biotechnol., 13, 165-176 .
Organisms: Cerastes cerastes
Protein: X2JCV5
Substrates and products: L-Arg + H2O + O2 -> 2-oxo-5-guanidinovaleric acid + NH3 + H2O2 (best substrate); L-Ile + H2O + O2 -> 3-methyl-2-oxo-pentanoic acid + NH3 + H2O2; L-Leu + H2O + O2 -> 2-oxo-4-methylvaleric acid + NH3 + H2O2; L-Met + H2O + O2 -> 4-methylsulfanyl-2-oxobutanoate + NH3 + H2O2; L-Phe + H2O + O2 -> phenylpyruvate + NH3 + H2O2; L-Trp + H2O + O2 -> indole-3-pyruvate + NH3 + H2O2; L-Tyr + H2O + O2 -> 4-hydroxyphenylpyruvate + NH3 + H2O2; the enzyme isoforms show low affinity for L-Val, L-Ala, L-Asn, L-Gln and no specificity toward L-Pro, L-Ser, L-Thr, L-Cys, L-Gly and L-Asp
Metals and ions: Mn2+ (10 mM Mn2+ increases the activity of isoform LAAOII more than 2fold); Na+, K+, Ca2+, Mg2+ and Ba2+ ions show a non-significant increase in the enzymatic activity
Inhibitors (-): 1,10-phenanthroline (complete inhibition of isoform LAAOII and about 30% inhibition of isoform LAAOI at 5 mM); 2-mercaptoethanol (complete inhibition of isoform LAAOII and about 50% inhibition of isoform LAAOI at 5 mM); Al3+ (strong inhibition of both isoforms at 10 mM); Co2+ (strong inhibition of both isoforms at 10 mM); Cu2+ (strong inhibition of both isoforms at 10 mM); EDTA (about 40% inhibition of isoform LAAOII and about 10% inhibition of isoform LAAOI at 5 mM); iodoacetic acid (about 45% inhibition of isoform LAAOII and no inhibition of isoform LAAOI at 5 mM); L-cysteine (complete inhibition of both isoforms at 5 mM); Ni2+ (strong inhibition of both isoforms at 10 mM); phenylmethylsulfonyl fluoride (about 20% inhibition of isoform LAAOII and about 90% inhibition of isoform LAAOI at 5 mM); reduced glutathione (complete inhibition of both isoforms at 5 mM); Urea (about 50% inhibition of isoform LAAOII and about 20% inhibition of isoform LAAOI at 5 mM); Zn2+ (strong inhibition of both isoforms at 10 mM)
KM: 0.67 mM for L-Leu (isoform LAAOI, at pH 7.8 and 50°C); 0.82 mM for L-Leu (isoform LAAOII, at pH 7.0 and 60°C)
Source tissue: venom
Subunits: heterodimer (1 * 60000 + 1 * 53000, isoform LAAOII, SDS-PAGE); heterodimer (1 * 60000 + 1 * 56000, isoform LAAOI, SDS-PAGE)
Molecular weight: 115000 Da (gel filtration)
pH optimum: 7 (isoform LAAOI); 7.8 (isoform LAAOI)
Temperature optimum: 50 °C (isoform LAAOI); 60 °C (isoform LAAOI)
pH stability: 4-9 (both enzyme isoform maintain their full activity at a wide range of pH from 4.0 to 9.0 for 1 h)
Thermal stability: 50-70 °C (the enzyme isoforms are thermally stable up to 70°C for 1 h since no loss of enzymatic activities are recorded up to 40°C for isoform LAAOI and 50°C for LAAOII, whereas 50% loss of the enzymatic activities are recorded at 60°C for isoform LAAOI and 65°C for isoform LAAOII, respectively. On the other hand, a complete loss of activities is detected above 70°C for both isoforms)
Purification: DEAE Sepharose column chromatography, and Superdex 200 gel filtration
Names used: LAAOI (isoform); LAAOII (isoform)

Singh, S.; Gogoi, B.; Bezbaruah, R. Aspergillus fumigatus L-amino acid oxidase-two step purification and characterization of the enzyme (2014), J. Microb. Biochem. Technol., 6, 96-101 .
Organisms: Aspergillus fumigatus
Substrates and products: DL-Ala + H2O + O2 -> 2-oxopropanoic acid + NH3 + H2O2 (42% activity compared to DL-Tyr); DL-Leu + H2O + O2 -> 2-oxo-4-methylvaleric acid + NH3 + H2O2 (55.6% activity compared to DL-Tyr); DL-Tyr + H2O + O2 -> 4-hydroxyphenylpyruvate + NH3 + H2O2 (best substrates); L-Ala + H2O + O2 -> 2-oxopropanoic acid + NH3 + H2O2 (54.1% activity compared to DL-Tyr); L-Asp + H2O + O2 -> oxaloacetate + NH3 + H2O2 (13.2% activity compared to DL-Tyr); L-Phe + H2O + O2 -> phenylpyruvate + NH3 + H2O2 (76% activity compared to DL-Tyr); L-Ser + H2O + O2 -> 2-oxo-3-hydroxypropionic acid + NH3 + H2O2 (66% activity compared to DL-Tyr); L-amino acids like L-threonine, L-cystin, L-tryptophan, L-glutamic acid are not attacked by the enzyme. Also there is no activity against the basic amino acid L-arginine, and no enzyme activity is detected with the D-amino acids
Metals and ions: Cu2+ (Cu2+ at 10 mM increases the enzyme activity by 1.65fold); Mg2+ (Mg2+ at 1 mM and 10 mM increased the enzyme activity by 1.72 and 2.22fold respectively)
Inhibitors (-): 8-hydroxyquinoline (70.07% inhibition at 10 mM); alpha-Naphthol (12.4% inhibition at 10 mM); benzoic acid (complete inhibition at 10 mM); Ca2+; EDTA (complete inhibition at 10 mM); FeSO4; glycine (29.56% inhibition at 10 mM); H3BO3; Na2MO4; riboflavin (44.89% inhibition at 10 mM); Sodium azide (49.63% inhibition at 10 mM); Zn2+
KM: 43.47 mM for DL-Ala (at pH 7.2 and 30°C)
Subunits: homodimer (2 * 55000, SDS-PAGE)
Molecular weight: 93000 Da (gel filtration)
pH optimum: 7.2
Temperature optimum: 30 °C
Temperature range: 25-35 °C (the enzyme activity is 88.78% and 41.98% at 25°C and 35°C, respectively)
Thermal stability: 40-90 °C (the enzyme is stable over temperatures up to 40°C although loss in enzyme activity is seen. Treatment of the enzyme at 40 and 50°C for 5 minutes causes 38.47% and 67.19% loss in activity, respectively, compared to the untreated enzyme. When the time of incubation of the enzyme at 40 and 50°C is increased to 10 min, total loss of enzyme activity occurs. Treatment of the enzyme at higher temperatures of 60-90°C for 5 min completely inactivates the enzyme)
Purification: DEAE Sephadex A-50 column chromatography, and Sephadex G-75 gel filtration
Names used: L-AAO; L-amino acid: O2 oxidoreductase

El-Sayed, A.; Shindia, A.; Zaher, Y. Purification and characterization of L-amino acid oxidase from the solid-state grown cultures of Aspergillus oryzae ASH (2013), Microbiology, 82, 762-771 .
Organisms: Aspergillus oryzae, Aspergillus oryzae ASH
Natural substrates and products: bovine serum albumin + H2O + O2 -> ? (37% activity compared to L-Lys) [Aspergillus oryzae]; casein + H2O + O2 -> ? (59% activity compared to L-Lys) [Aspergillus oryzae]; glutathione + H2O + O2 -> ? (97% activity compared to L-Lys) [Aspergillus oryzae]; Gly + H2O + O2 -> glyoxylate + NH3 + H2O2 (17.8% activity compared to L-Lys) [Aspergillus oryzae]; L-Ala + H2O + O2 -> 2-oxopropanoic acid + NH3 + H2O2 (21.2% activity compared to L-Lys) [Aspergillus oryzae, Aspergillus oryzae ASH]; L-Arg + H2O + O2 -> 2-oxo-5-guanidinovaleric acid + NH3 + H2O2 (27.6% activity compared to L-Lys) [Aspergillus oryzae, Aspergillus oryzae ASH]; L-Asp + H2O + O2 -> oxaloacetate + NH3 + H2O2 (19.8% activity compared to L-Lys) [Aspergillus oryzae]; L-Cys + H2O + O2 -> 2-oxo-3-mercaptopropanoic acid + NH3 + H2O2 (29.5% activity compared to L-Lys) [Aspergillus oryzae]; L-Glu + H2O + O2 -> 2-oxoglutarate + NH3 + H2O2 (15.5% activity compared to L-Lys) [Aspergillus oryzae, Aspergillus oryzae ASH]; L-Lys + H2O + O2 -> 6-amino-2-oxo-hexanoic acid + NH3 + H2O2 (100% activity) [Aspergillus oryzae]; L-Met + H2O + O2 -> 4-methylsulfanyl-2-oxobutanoate + NH3 + H2O2 (101% activity compared to L-Lys) [Aspergillus oryzae, Aspergillus oryzae ASH]; L-Phe + H2O + O2 -> phenylpyruvate + NH3 + H2O2 (81.3% activity compared to L-Lys) [Aspergillus oryzae, Aspergillus oryzae ASH]; L-Tyr + H2O + O2 -> 4-hydroxyphenylpyruvate + NH3 + H2O2 (104% activity compared to L-Lys) [Aspergillus oryzae]
Cofactors: FAD [Aspergillus oryzae]
Inhibitors (-): EDTA (slight inhibition) [Aspergillus oryzae]; hydroxylamine [Aspergillus oryzae]; SDS [Aspergillus oryzae]
KM: 3.39 mM for L-Lys (at pH 7.0 and 30°C) [Aspergillus oryzae]; 5.38 mM for L-Tyr (at pH 7.0 and 30°C) [Aspergillus oryzae]; 6.63 mM for L-Phe (at pH 7.0 and 30°C) [Aspergillus oryzae]; 15.6 mM for L-Met (at pH 7.0 and 30°C) [Aspergillus oryzae]
kcat: 0.036 s-1 for L-Tyr (at pH 7.0 and 30°C) [Aspergillus oryzae]; 0.039 s-1 for L-Phe (at pH 7.0 and 30°C) [Aspergillus oryzae]; 0.039 s-1 for L-Met (at pH 7.0 and 30°C) [Aspergillus oryzae]; 0.04 s-1 for L-Lys (at pH 7.0 and 30°C) [Aspergillus oryzae]
Subunits: homodimer (2 * 55000, SDS-PAGE) [Aspergillus oryzae]
Molecular weight: 105000-110000 Da (gel filtration) [Aspergillus oryzae]
pH optimum: 7.8-8 [Aspergillus oryzae]
pH range: 5-10.4 (the enzyme shows a slight decrease in its activity at pH 5.0 and 9.6. Actually, the enzyme activity decreases by about 50% of its initial activity at the optimum at acidic pH (3.0) and by less than 3% at alkaline one (pH 10.4)) [Aspergillus oryzae]
Temperature optimum: 55 °C [Aspergillus oryzae]
pI: 4.15 (isoelectric focusing) [Aspergillus oryzae]
pH stability: 6-9.5 (the enzyme exhibits a broad pH stability (6.0-9.5), with the highest stability from pH 7.2-7.6 in potassium phosphate buffer) [Aspergillus oryzae]
Thermal stability: 20-60 °C (the enzyme has half-life values of 21.2, 8.3, 3.6, 3.1, 2.6 h at 30, 35, 40, 50, 60°C, respectively, and melting temperature of 61.3°C) [Aspergillus oryzae]
Purification: ammonium sulfate precipitation, DEAE-cellulose column chromatography, and Sephadex G200 gel filtration [Aspergillus oryzae]
Names used: L-AAO [Aspergillus oryzae]

Yu, Z.; Zhou, N.; Qiao, H.; Qiu, J. Identification, cloning, and expression of L-amino acid oxidase from marine Pseudoalteromonas sp. B3 (2014), ScientificWorldJournal, 2014, 979858 .
Organisms: Pseudoalteromonas sp., Pseudoalteromonas sp. B3
Substrates and products: L-Leu + H2O + O2 -> 2-oxo-4-methylvaleric acid + NH3 + H2O2 [Pseudoalteromonas sp., Pseudoalteromonas sp. B3]
Subunits: homodimer (2 * 60000, SDS-PAGE) [Pseudoalteromonas sp.]
Cloning: expressed in Escherichia coli BL21(DE3) cells [Pseudoalteromonas sp.]
Names used: LAAO [Pseudoalteromonas sp.]

Dantas, R.T.; Jorge, A.R.; Jorge, R.J.; Menezes, R.R.; Lima, D.B.; Torres, A.F.; Toyama, M.H.; Monteiro, H.S.; Martins, A.M. L-amino acid oxidase from Bothrops marajoensis causes nephrotoxicity in isolated perfused kidney and cytotoxicity in MDCK renal cells (2015), Toxicon, 104, 52-56 .
Organisms: Bothrops marajoensis
Function: physiological function (the enzyme is a nephrotoxic compound of Bothrops marajoensis venom)
Source tissue: venom
Names used: LAAO

Teixeira, T.L.; Oliveira Silva, V.A.; da Cunha, D.B.; Polettini, F.L.; Thomaz, C.D.; Pianca, A.A.; Zambom, F.L.; da Silva Leitao Mazzi, D.P.; Reis, R.M.; Mazzi, M.V. Isolation, characterization and screening of the invitro cytotoxic activity of a novel L-amino acid oxidase (LAAOcdt) from Crotalus durissus terrificus venom on human cancer cell lines (2016), Toxicon, 119, 203-217 .
Organisms: Crotalus durissus terrificus
Natural substrates and products: L-Ala + H2O + O2 -> 2-oxopropanoate + NH3 + H2O2 (lowest activity); L-Cys + H2O + O2 -> 2-oxo-3-mercaptopropanoic acid + NH3 + H2O2; L-Leu + H2O + O2 -> 2-oxo-4-methylvaleric acid + NH3 + H2O2; L-Lys + H2O + O2 -> 6-amino-2-oxo-hexanoic acid + NH3 + H2O2; L-Met + H2O + O2 -> 4-methylsulfanyl-2-oxobutanoate + NH3 + H2O2; L-Phe + H2O + O2 -> phenylpyruvate + NH3 + H2O2 (best substrate); L-Tyr + H2O + O2 -> 4-hydroxyphenylpyruvate + NH3 + H2O2; L-Val + H2O + O2 -> 2-oxoisovalerate + NH3 + H2O2
KM: 6.6 mM for L-Tyr (at pH 6.5 and 37°C); 9.64 mM for L-Phe (at pH 6.5 and 37°C); 14.2 mM for L-Ala (at pH 6.5 and 37°C); 21.7 mM for L-Leu (at pH 6.5 and 37°C)
Source tissue: venom
Molecular weight: 113000 Da (gel filtration)
pH optimum: 7.4
Temperature optimum: 44 °C
pI: 9 (isoelectric focusing)
Purification: phenyl Sepharose column chromatography and Sephadex G-75 gel filtration
Names used: LAAO

Burin, S.M.; Berzoti-Coelho, M.G.; Cominal, J.G.; Ambrosio, L.; Torqueti, M.R.; Sampaio, S.V.; de Castro, F.A. The L-amino acid oxidase from Calloselasma rhodostoma snake venom modulates apoptomiRs expression in Bcr-Abl-positive cell lines (2016), Toxicon, 120, 9-14 .
Organisms: Calloselasma rhodostoma
Protein: P81382
Source tissue: venom
Application: medicine (the enzyme is a potential tool to instigate antiapoptotic protein regulation that contributes to drive chronic myeloid leukemia therapy)
Names used: LAAO

BRENDA reference 743871
Organisms: Bothrops atrox
Protein: A0A0S1LJ33
Natural substrates and products: L-Phe + H2O + O2 -> phenylpyruvate + NH3 + H2O2
Cofactors: FAD
Metals and ions: Zn2+ (the enzyme contains 4 zinc ions)
Source tissue: venom
Post-translational modification: glycoprotein
Crystal structure: in complex with L-phenylalanine, using polyethylene glycol monomethyl ether 550 as precipitant agent, and zinc sulfate as an additive
Names used: LAAO

Abdelkafi-Koubaa, Z.; Jebali, J.; Othman, H.; Morjen, M.; Aissa, I.; Zouari-Kesentini, R.; Bazaa, A.; Ellefi, A.A.; Majdoub, H.; Srairi-Abid, N.; Gargouri, Y.; El Ayeb, M.; Marrakchi, N. A thermoactive L-amino acid oxidase from Cerastes cerastes snake venom purification, biochemical and molecular characterization (2014), Toxicon, 89, 32-44 .
Organisms: Cerastes cerastes
Substrates and products: L-Leu + H2O + O2 -> 2-oxo-4-methylvaleric acid + NH3 + H2O2; L-Met + H2O + O2 -> 4-methylsulfanyl-2-oxobutanoate + NH3 + H2O2; L-Phe + H2O + O2 -> phenylpyruvate + NH3 + H2O2; casein is not a substrate
Cofactors: FAD
Inhibitors (-): N-acetyl-L-tryptophan (about 90% inhibition at 50 nM)
KM: 0.08 mM for L-Phe (at pH 7.8 and 50°C); 0.1 mM for L-Met (at pH 7.8 and 50°C); 0.25 mM for L-Leu (at pH 7.8 and 50°C)
kcat: 18.5 s-1 for L-Met (at pH 7.8 and 50°C); 24.4 s-1 for L-Leu (at pH 7.8 and 50°C); 31.4 s-1 for L-Phe (at pH 7.8 and 50°C)
kcat/KM: 97.6 mM-1 s-1 for L-Leu (at pH 7.8 and 50°C); 185 mM-1 s-1 for L-Met (at pH 7.8 and 50°C); 392.5 mM-1 s-1 for L-Phe (at pH 7.8 and 50°C)
Source tissue: venom
Post-translational modification: glycoprotein
Subunits: homodimer (2 * 58000, SDS-PAGE); homodimer (2 * 56573, calculated from amino acid sequence)
Molecular weight: 115000 Da (gel filtration)
pH optimum: 7.8
Temperature optimum: 50 °C
pI: 6.2 (isoelectric focusing)
Thermal stability: 50-60 °C (after 120 min incubation, the enzyme retains 80% of its activity at 50°C. At a temperature over 55°C, the activity decreases dramatically to reach 10% at 60°C)
Storage: -20°C, 24 h, 85% loss of activity
Purification: Resource Q column chromatography, HiTrap Heparin column chromatograph, yand Sephadex G-75 gel filtration
Names used: L-amino acid: O2 oxidoreductase; LAAO

Zhang, J.; Yang, D.; Yan, Q.; Jiang, Z. Characterization of a novel L-phenylalanine oxidase from Coprinopsis cinereus and its application for enzymatic production of phenylpyruvic acid (2017), Process Biochem., 61, 102-109.
Organisms: Coprinopsis cinerea, Coprinopsis cinerea ATCC MYA-4618
Protein: CC1G_02491 (A8NBN1) [Coprinopsis cinerea, Coprinopsis cinerea ATCC MYA-4618]
Natural substrates and products: L-phenylalanine + O2 + H2O -> 3-phenylpyruvic acid + ammonia + H2O2 [Coprinopsis cinerea, Coprinopsis cinerea ATCC MYA-4618]
Substrates and products: the enzyme specifically catalyzes the oxidation of L-phenylalanine with racemic NULL,L-phenylalanine mixture as substrate, substrate specificity, overview. The enzyme shows low activity with L-tyrosine and L-hhistidine besides L-phenylalanine, which is the preferred substrate [Coprinopsis cinerea, Coprinopsis cinerea ATCC MYA-4618]
Metals and ions: Ba2+ (activates slightly) [Coprinopsis cinerea]; no effect by NaCl [Coprinopsis cinerea]; Sr2+ (activates slightly) [Coprinopsis cinerea]; Triton X-100 (activates slightly) [Coprinopsis cinerea]; Zn2+ (activates slightly) [Coprinopsis cinerea]
Activators (+): FAD (activates at 0.002 mM, inhibits at 0.004-0.008 mM) [Coprinopsis cinerea]
Inhibitors (-): 2-mercaptoethanol [Coprinopsis cinerea]; Ca2+ (slight inhibition) [Coprinopsis cinerea]; Co2+ (slight inhibition) [Coprinopsis cinerea]; Cr3+ (slight inhibition) [Coprinopsis cinerea]; CTAB (strong inhibition) [Coprinopsis cinerea]; Cu2+ (complete inhibition) [Coprinopsis cinerea]; DTT (slight inhibition) [Coprinopsis cinerea]; EDTA [Coprinopsis cinerea]; FAD (activates at 0.002 mM, inhibits at 0.004-0.008 mM) [Coprinopsis cinerea]; Fe2+ (strong inhibition) [Coprinopsis cinerea]; Fe3+ (slight inhibition) [Coprinopsis cinerea]; K+ [Coprinopsis cinerea]; Li+ (slight inhibition) [Coprinopsis cinerea]; Mg2+ (slight inhibition) [Coprinopsis cinerea]; Mn2+ (slight inhibition) [Coprinopsis cinerea]; Ni2+ [Coprinopsis cinerea]; SDS (complete inhibition) [Coprinopsis cinerea]
Specific activity: 6.04 µmol/min/mg (purified recombinant enzyme, substrate L-phenylalanine, pH 8.5, 45°C) [Coprinopsis cinerea]
Subunits: x * 87100, recombinant His-tagged enzyme, SDS-PAGE [Coprinopsis cinerea]
pH optimum: 8.5 [Coprinopsis cinerea]
pH range: 7.5-10.5 (activity range, profile overview) [Coprinopsis cinerea]
Temperature optimum: 45 °C [Coprinopsis cinerea]
Temperature range: 30-55 °C (activity range, profile overview) [Coprinopsis cinerea]
pH stability: 7.5-9.5 (purified recombinant enzyme, highly stable at, 55°C, loss of about 50% activity at pH 3.0-6.0, loss of 40% activity at pH 11.0) [Coprinopsis cinerea]
Thermal stability: 40-60 °C (thermal denaturing half-lives of the enzyme at 40, 45, 50, 55 and 60°C are 1855, 642, 332, 105 and 23 min, respectively) [Coprinopsis cinerea]; 55 °C (purified recombinant enzyme, within pH range 7.0-9.5, stable up to) [Coprinopsis cinerea]; 55 °C (purified recombinant enzyme, pH 8.5, loss of 50% activity) [Coprinopsis cinerea]; 65 °C (purified recombinant enzyme, pH 8.5, inactivation) [Coprinopsis cinerea]
Cloning: DNA and amino acid sequence determination and analysis, sequence comparisons and phylogenetic analysis, recombinant expression of His-tagged enzyme in Escherichia coli strain Rosetta (DE3) [Coprinopsis cinerea]
Purification: recombinant His-tagged enzyme 35fold from Escherichia coli strain Rosetta (DE3) by nickel affinity and hydrophbic interaction chromatography [Coprinopsis cinerea]
Names used: CC-LPOX [Coprinopsis cinerea]; L-phenylalanine oxidase [Coprinopsis cinerea]

Zun, G.; Kos, J.; Sabotic, J. Higher fungi are a rich source of L-amino acid oxidases (2017), 3 Biotech, 7, 230 .
Organisms: Basidiomycota sp.
Function: screening of L-amino acid oxidase activities in higher fungi using crude aqueous extracts of fruiting bodies of 22 basidiomycetes and 1 ascomycete. Half of these samples exhibit one to two bands of LAO activities with mostly broad substrate specificities and a variety of apparent molecular masses ranging from 25 to 200 kDa that are generally more active at pH 5.5 than at pH 8.0
Application: analysis (in-gel detection of L-amino acid oxidase activity. L-amino acid concentrations in the range of 2-5 mM lead to activity bands of similar intensities, while higher concentrations results in partial substrate inhibition. Complete supplement mixture containing adenine, uracil, and L-amino acids (Arg, Asp, His, Ile, Leu, Lys, Met, Phe, Thr, Trp, Tyr, Val, each at different concentrations) is optimized at concentrations of 0.1-0.5% in combination with 1 and 2 mM o-phenylendiamine and horseradish peroxidase concentrations of 0.1-0.8 U/ml)
Names used: LAO

Bloess, S.; Beuel, T.; Krueger, T.; Sewald, N.; Dierks, T.; Fischer von Mollard, G. Expression, characterization, and site-specific covalent immobilization of an L-amino acid oxidase from the fungus Hebeloma cylindrosporum (2019), Appl. Microbiol. Biotechnol., 103, 2229-2241 .
Organisms: Hebeloma cylindrosporum
Protein: S4S6Z0
Substrates and products: L-alanine + H2O + O2 -> 2-oxopropanoate + NH3 + H2O2; L-alanine ethyl ester + H2O + O2 -> ethyl 2-oxopropanoate + NH3 + H2O2; L-arginine + H2O + O2 -> 2-oxo-5-guanidinopentanoate + NH3 + H2O2; L-asparagine + H2O + O2 -> 2-oxo-3-phenylpropanoate + NH3 + H2O2; L-canavanine + H2O + O2 -> 4-[[(diaminomethylidene)amino]oxy]-2-oxobutanoate + NH3 + H2O2; L-glutamate + H2O + O2 -> 2-oxoglutarate + NH3 + H2O2; L-glutamate dimethyl ester + H2O + O2 -> 2-oxoglutarate dimethyl ester + NH3 + H2O2; L-glutamine + H2O + O2 -> 2-oxoglutarate + NH3 + H2O2; L-histidine + H2O + O2 -> 3-(1H-imidazol-4-yl)-2-oxopropanoate + NH3 + H2O2; L-isoleucine + H2O + O2 -> 3-methyl-2-oxo-pentanoate + NH3 + H2O2; L-leucine + H2O + O2 -> 4-methyl-2-oxopentanoate + NH3 + H2O2; L-leucine ethyl ester + H2O + O2 -> ethyl 4-methyl-2-oxopentanoate + NH3 + H2O2; L-leucine methyl ester + H2O + O2 -> methyl 4-methyl-2-oxopentanoate + NH3 + H2O2; L-lysine + H2O + O2 -> 6-amino-2-oxohexanoate + NH3 + H2O2; L-methionine + H2O + O2 -> 4-methylsulfanyl-2-oxobutanoate + NH3 + H2O2; L-norleucine + H2O + O2 -> 2-oxohexanoate + NH3 + H2O2; L-ornithine + H2O + O2 -> 5-amino-2-oxopentanoate + NH3 + H2O2; L-phenylalanine + H2O + O2 -> 2-oxo-3-phenylpropanoate + NH3 + H2O2; L-phenylalanine methyl ester + H2O + O2 -> methyl 2-oxo-3-phenylpropanoate + NH3 + H2O2; L-tyrosine + H2O + O2 -> 3-(4-hydroxyphenyl)pyruvate + NH3 + H2O2; L-tyrosine methyl ester + H2O + O2 -> methyl 3-(4-hydroxyphenyl)pyruvate + NH3 + H2O2; enzyme converts 14 proteinogenic L-amino acids with L-glutamine, L-leucine, L-methionine, L-phenylalanine, L-tyrosine, and L-lysine being the best substrates. Methyl esters of these L-amino acids are also accepted, and ethyl esters are converted but with lower activity. No substrate: L-tert-leucine
Cofactors: FAD
KM: 0.26 mM for L-leucine (acid-activited recombinant protein, pH 7, 30°C); 0.26 mM for L-phenylalanine (untreated recombinant protein, pH 7, 30°C); 0.27 mM for L-leucine (untreated recombinant protein, pH 7, 30°C); 0.46 mM for L-glutamine (untreated recombinant protein, pH 7, 30°C); 0.48 mM for L-phenylalanine (acid-activited recombinant protein, pH 7, 30°C); 0.56 mM for L-glutamine (acid-activited recombinant protein, pH 7, 30°C); 0.67 mM for L-leucine methyl ester (acid-activited recombinant protein, pH 7, 30°C); 0.69 mM for L-leucine methyl ester (untreated recombinant protein, pH 7, 30°C)
kcat: 0.83 s-1 for L-phenylalanine (untreated recombinant protein, pH 7, 30°C); 2.32 s-1 for L-leucine (untreated recombinant protein, pH 7, 30°C); 2.56 s-1 for L-glutamine (untreated recombinant protein, pH 7, 30°C); 2.6 s-1 for L-leucine methyl ester (untreated recombinant protein, pH 7, 30°C); 21.9 s-1 for L-phenylalanine (acid-activited recombinant protein, pH 7, 30°C); 27.8 s-1 for L-leucine methyl ester (acid-activited recombinant protein, pH 7, 30°C); 38.8 s-1 for L-glutamine (acid-activited recombinant protein, pH 7, 30°C); 45.3 s-1 for L-leucine (acid-activited recombinant protein, pH 7, 30°C)
kcat/KM: 3.14 mM-1 s-1 for L-phenylalanine (untreated recombinant protein, pH 7, 30°C); 3.77 mM-1 s-1 for L-leucine methyl ester (untreated recombinant protein, pH 7, 30°C); 5.58 mM-1 s-1 for L-glutamine (untreated recombinant protein, pH 7, 30°C); 8.48 mM-1 s-1 for L-leucine (untreated recombinant protein, pH 7, 30°C); 41.5 mM-1 s-1 for L-leucine methyl ester (acid-activited recombinant protein, pH 7, 30°C); 45.2 mM-1 s-1 for L-phenylalanine (acid-activited recombinant protein, pH 7, 30°C); 69.4 mM-1 s-1 for L-glutamine (acid-activited recombinant protein, pH 7, 30°C); 176.2 mM-1 s-1 for L-leucine (acid-activited recombinant protein, pH 7, 30°C)
Variants: presence of an N-terminal aldehyde tag does not change the properties of the enzyme
Cloning: expression of isoform LAAO4 without signal sequence as fusion protein with a 6His tag in Escherichia coli
Renaturation: recombinant purified LAAO4 is activated by exposure to acidic pH, the detergent sodium dodecyl sulfate, or freezing
Application: synthesis (purified aldehyde-tagged 6His-hcLAAO4 is covalently bound to a hexylamine resin via the Calpha-formylglycine residue. The immobilized enzyme can be reused repeatedly to generate phenylpyruvate from L-phenylalanine with a total turnover number of 17600 and is stable for over 40 days at 25 °C)
Names used: LAAO4